MNXR185161: reaction in the MetaNetX namespace

Reaction: 4 H(+) + canthaxanthin + 4 Reduced-ferredoxins + 2 O2 = all-trans-(3S,3'S)-astaxanthin + 4 Oxidized-ferredoxins + 2 H2O
Mass and charge balanced.
Compounds:
- H(+) (MNXM1; mnx:PROTON), H, charge 1, SMILES [H+]
- canthaxanthin (MNXM3938; chebi:3362), C40H52O2, charge 0, SMILES CC1=C(/C=C/C(C)=C/C=C/C(C)=C/C=C/C=C(C)/C=C/C=C(C)/C=C/C2=C(C)C(=O)CCC2(C)C)C(C)(C)CCC1=O
- Reduced-ferredoxins (MNXM681091; seedM:cpd28082), Fe2S2*8, charge 5, SMILES [*][*][Fe+2]1([*][*])S[Fe+3]([*][*])([*][*])S1
- O2 (MNXM735438; chebi:15379), O2, charge 0, SMILES O=O
- all-trans-(3S,3'S)-astaxanthin (MNXM4475; chebi:40968), C40H52O4, charge 0, SMILES CC1=C(/C=C/C(C)=C/C=C/C(C)=C/C=C/C=C(C)/C=C/C=C(C)/C=C/C2=C(C)C(=O)[C@@H](O)CC2(C)C)C(C)(C)C[C@H](O)C1=O
- Oxidized-ferredoxins (MNXM588581; seedM:cpd27757), Fe2S2*8, charge 6, SMILES [*][*][Fe+3]1([*][*])S[Fe+3]([*][*])([*][*])S1
- H2O (WATER; mnx:WATER), H2O, charge 0, SMILES [H]O[H]

The same reaction in each source database:
- ModelSEED rxn43453: 2 O2 + 4 H+ + Canthaxanthin + 4 Reduced-ferredoxins = 2 H2O + 3,3'-dihydroxy-4,4'-diketo-beta,beta-carotene + 4 Oxidized-ferredoxins
